Pathway: IMP biosynthesis via de novo pathway
Organism: Salmonella schwarzengrund (strain CVM19633)

Class: Purine metabolism

Sub-pathway: 5-amino-1-(5-phospho-D-ribosyl)imidazole-4-carboxamide from 5-amino-1-(5-phospho-D-ribosyl)imidazole-4-carboxylate
Step 1 of 2: Phosphoribosylaminoimidazole-succinocarboxamide synthase, gene purC (SeSA_A2720), UniProt B4TR59, EC 6.3.2.6
  5-amino-1-(5-phospho-D-ribosyl)imidazole-4-carboxylate + L-aspartate + ATP = (2S)-2-[5-amino-1-(5-phospho-beta-D-ribosyl)imidazole-4-carboxamido]succinate + ADP + phosphate + 2 H(+) [RHEA:22628]
  Evidence for the pathway: by sequence model

Sub-pathway: 5-formamido-1-(5-phospho-D-ribosyl)imidazole-4-carboxamide from 5-amino-1-(5-phospho-D-ribosyl)imidazole-4-carboxamide (10-formyl THF route)
Step 1 of 1: Bifunctional purine biosynthesis protein PurH, gene purH (SeSA_A4387), UniProt B4TQL6, EC 2.1.2.3, 3.5.4.10
  (6R)-10-formyltetrahydrofolate + 5-amino-1-(5-phospho-beta-D-ribosyl)imidazole-4-carboxamide = 5-formamido-1-(5-phospho-D-ribosyl)imidazole-4-carboxamide + (6S)-5,6,7,8-tetrahydrofolate [RHEA:22192]
  IMP + H2O = 5-formamido-1-(5-phospho-D-ribosyl)imidazole-4-carboxamide [RHEA:18445]
  Evidence for the pathway: by sequence model

Sub-pathway: IMP from 5-formamido-1-(5-phospho-D-ribosyl)imidazole-4-carboxamide
Step 1 of 1: Bifunctional purine biosynthesis protein PurH, gene purH (SeSA_A4387), UniProt B4TQL6, EC 2.1.2.3, 3.5.4.10
  (6R)-10-formyltetrahydrofolate + 5-amino-1-(5-phospho-beta-D-ribosyl)imidazole-4-carboxamide = 5-formamido-1-(5-phospho-D-ribosyl)imidazole-4-carboxamide + (6S)-5,6,7,8-tetrahydrofolate [RHEA:22192]
  IMP + H2O = 5-formamido-1-(5-phospho-D-ribosyl)imidazole-4-carboxamide [RHEA:18445]
  Evidence for the pathway: by sequence model

Sub-pathway: N(2)-formyl-N(1)-(5-phospho-D-ribosyl)glycinamide from N(1)-(5-phospho-D-ribosyl)glycinamide (formate route)
Step 1 of 1: Formate-dependent phosphoribosylglycinamide formyltransferase, gene purT (SeSA_A2037), UniProt B4TYQ6, EC 6.3.1.21
  N(1)-(5-phospho-beta-D-ribosyl)glycinamide + formate + ATP => N(2)-formyl-N(1)-(5-phospho-beta-D-ribosyl)glycinamide + ADP + phosphate + H(+) [RHEA:24829]
  Evidence for the pathway: by sequence model

Sub-pathway: 5-amino-1-(5-phospho-D-ribosyl)imidazole from N(2)-formyl-N(1)-(5-phospho-D-ribosyl)glycinamide
Step 2 of 2: Phosphoribosylformylglycinamidine cyclo-ligase, gene purM (SeSA_A2737), UniProt B4TR76, EC 6.3.3.1
  2-formamido-N(1)-(5-O-phospho-beta-D-ribosyl)acetamidine + ATP = 5-amino-1-(5-phospho-beta-D-ribosyl)imidazole + ADP + phosphate + H(+) [RHEA:23032]
  Location: Cytoplasm
  Evidence for the pathway: by sequence model
